Pathway: (R)-pantothenate biosynthesis
Organism: Saccharomyces cerevisiae (strain ATCC 204508 / S288c) (Baker's yeast)

Class: Cofactor biosynthesis

Sub-pathway: (R)-pantoate from 3-methyl-2-oxobutanoate
Step 1 of 2: 3-methyl-2-oxobutanoate hydroxymethyltransferase, gene ECM31 (YBR176W), UniProt P38122, EC 2.1.2.11
  (6R)-5,10-methylene-5,6,7,8-tetrahydrofolate + 3-methyl-2-oxobutanoate + H2O = 2-dehydropantoate + (6S)-5,6,7,8-tetrahydrofolate [RHEA:11824] PMID:11154694
  Evidence for the pathway: curator inference (PMID:11154694)
Step 2 of 2: 2-dehydropantoate 2-reductase, gene PAN5 (YHR063C), UniProt P38787, EC 1.1.1.169
  (R)-pantoate + NADP(+) = 2-dehydropantoate + NADPH + H(+) [RHEA:16233]
  Function: Catalyzes the NADPH-dependent reduction of ketopantoate into pantoic acid.

Sub-pathway: (R)-pantothenate from (R)-pantoate and beta-alanine
Step 1 of 1: Pantoate--beta-alanine ligase, gene PAN6 (YIL145C), UniProt P40459, EC 6.3.2.1
  (R)-pantoate + beta-alanine + ATP = (R)-pantothenate + AMP + diphosphate + H(+) [RHEA:10912]
  Location: Cytoplasm. Nucleus
  Function: Required for pantothenic acid biosynthesis.
